Protein: SLC30A2 (solute carrier family 30 member 2)
Species: Homo sapiens
Database: PhosphoSitePlus regulatory sites
Protein type: Membrane protein, integral; Membrane protein, multi-pass; Transporter; Transporter, SLC family
UniProt: Q9BRI3

Modified sites with a known effect (3):
- K4 ubiquitylation: ____MEAkEKQHLLD | function: protein degradation; ubiquitination | note: zinc accumulation and secretion | PMID 25016022
- K6 ubiquitylation: __MEAKEkQHLLDAR | function: protein degradation; ubiquitination | note: zinc accumulation and secretion | PMID 25016022
- S296 phosphorylation: AVRDLLLsVEGVEAL | function: intracellular localization | note: ZnT2 targeted to lysosome,  lysosomal-mediated cell death (LCD) | PMID 25808614
